Class: G protein-coupled receptor

Members:
1. TRH1 receptor: TRHR (thyrotropin releasing hormone receptor)
2. TRH2 receptor

Target family: Thyrotropin-releasing hormone receptors